Xylose metabolism in the pig
Xylose metabolism in the pig. Nichole F. Huntley, et al. PLoS One. 2018;13(10):e0205913. PMC6201911, F2

Dietary D-xylose concentration (0, 2, 4, or 8%) linearly increased the urinary excretion of the compounds in bold font (P < 0.0001). Non-bolded compounds were not detected in urine samples. The color of the block arrow indicates average excretion amount of the compound in pigs from the 8% xylose treatment; red: 40 g/d, orange: 13 g/d, yellow: 0.3 g/d, white: < 0.2 g/d. Solid connecting arrows represent reactions confirmed in mammals and dashed connecting lines represent presumed reactions based on reactions occurring in microorganisms. Highlighted enzymes: 1) D-xylose 1-dehydrogenase (1.1.1.179), 2) L-gulonate 3-dehydrogenase (1.1.1.45), 3) D-erythrulose reductase (1.1.1.162), 4) aldose/aldehyde reductase (1.1.1.21), 5) L-xylulose reductase (1.1.1.10), 6) xylitol dehydrogenase (1.1.1.14), 7) xylulokinase (2.7.1.17), and 8) D-ribose dehydrogenase (1.1.1.115). The boxes indicate KEGG metabolic pathway classifications [].
